Pathway figure: Acute and chronic effects of plasma Ang II, aldosterone and EO on brain angiotensinergic pathways
Paper: Update on angiotensin II: new endocrine connections between the brain, adrenal glands and the cardiovascular system. Frans H H Leenen, et al. Endocr Connect. 2017 Oct;6(7):R131-R145. PMC5613704, F1
Possible Homo sapiens genes, matched automatically to the figure's text: AR, NTS, SON, AVP, BDNF

Caption: Acute and chronic effects of plasma Ang II, aldosterone and EO on brain angiotensinergic pathways. Circulating Ang II, aldosterone or EO can activate Ang II/AT1R/ROS signaling in circumventricular organs such as the SFO and OVLT, which are located outside of the BBB, followed by activation of angiotensinergic projections to the PVN, SON and RVLM (red lines). Prolonged stimulation of AT1R/MR in the SFO also activates a slow neuromodulatory pathway in the hypothalamus (box at upper right) that involves locally produced aldosterone, which binds MR in, for example, SON and PVN and, via ENaC increases hypothalamic EO. Ouabain or EO acutely inhibits α2 Na+ pumps and, chronically, also activates an α2 Na+ pump-associated protein kinase cascade that increases the expression of ACE, AT1R and NADPH oxidase subunits. As a consequence, chronic Ang II/AT1R/ROS signaling is maintained/enhanced. Effective sympathetic tone is increased by enhanced secretion of EO (see and ). See text for references.
